Automatic matches of the figure's words to Homo sapiens gene names (unchecked): AKT1, MAPK8, MAPK10, MAPK1, MAPK3, MAPK9, AKT3, PIK3CA, PIK3CB, NFKBIA, PIK3R4, CREB5, MAPK12, PIK3R6, PIK3R5, TNFSF13B, OPN1LW, CREB1, CREB3, RPS6KA4, CREB3L2, CREB3L3, MAPK13, CREB3L1, ATF2, CREM, TLR4, AKT2, MAPK14, MAPK11, PIK3R3, PIK3CD, PIK3CG, ATF1, CREB3L4

Caption: Simultaneous stimulation of BAFF and TLR4 appears to enhance NF-κB activation through phosphorylation of the NF-κB 65 subunit (Ser276) through the MAPK(ERK/JNK)/MSK pathway, without affecting the LPS-induced degradation of IκB or NF-κB nuclear translocation. NF-κB then interacts with CBP for subsequent acetylation. CREB is phosphorylated through the MAPK/MSK and PI3K/AKT pathways, and the resulting phosphorylated CREB interacts with the NF-κB/CBP complex. The trimeric complex composed of NF-κB, CBP, and CREB then plays a positive role in the transcriptional activation of pro-inflammatory genes. (Signaling pathways enhanced by the crosstalk are indicated with bold lines).
Paper: Crosstalk between signals initiated from TLR4 and cell surface BAFF results in synergistic induction of proinflammatory mediators in THP-1 cells. Su-Geun Lim, et al. Sci Rep. 2017;7:45826. PMC5379196, Figure 7
Pathway figure: Crosstalk between signals initiated from TLR4 and cell surface BAFF results in synergistic induction of proinflammatory mediators in THP-1 cells
